unm_swuv21a (ZFIN:ZDB-GENE-150729-22)
Organism: Danio rerio
Type: Gene Ontology causal activity model

Annotated activities:
- ZDB-GENE-150729-22 acts causally upstream of or within liver development [mutant phenotype: PMID 25824031]